VMA2 (SGD:S000000331)
GO-CAM causal activity model. Organism: Saccharomyces cerevisiae S288C.

Annotated activities:
- VMA2 acts in transmembrane transport [PMID 2141385]
- VMA2 acts in proteasome storage granule assembly [PMID 23690178]
- VMA2 acts in vacuolar acidification [PMID 2141385]
- VMA2 acts in pexophagy [PMID 31332264]
- VMA2 acts in intracellular calcium ion homeostasis [PMID 10991947]
- VMA2 has proton-transporting ATPase activity, rotational mechanism [PMID 2141385]
Other statements:
- VMA2 (located in cytoplasm) [PMID 11914276]
- VMA2 (located in cytoplasmic stress granule) [PMID 26777405]
- VMA2 (located in fungal-type vacuole membrane) [PMID 18048916]
- VMA2 (located in vacuole-mitochondrion membrane contact site) [PMID 25026036]
- VMA2 (part of vacuolar proton-transporting V-type ATPase, V1 domain) [PMID 2857169]